H2BC9 (Homo sapiens): relations recorded in PhosphoSitePlus

H2BC9 has its phosphorylation controlled by AURKB [PMID 21253578, 22267324, 22617229, 24719451, 25884760, 27251275].